Pathway: Mycotoxin biosynthesis
Organism: Aspergillus oryzae (strain ATCC 42149 / RIB 40) (Yellow koji mold)

Class: Mycotoxin biosynthesis

Member: Cytochrome P450 monooxygenase aclB, gene aclB, UniProt Q2UPB7, EC 1.-.-.-
  Cofactors: heme
  Function: Cytochrome P450 monooxygenase; part of the gene cluster that mediates the biosynthesis of aspirochlorine (or antibiotic A30641), an unusual halogenated spiro compound with distinctive antifungal properties due to selective inhibition of protein biosynthesis, and which is also active against bacteria, viruses, and murine tumor cells (PubMed:25302411). The non-ribosomal peptide synthetase (NRPS) aclP is responsible the formation of the diketopiperazine (DKP) core from the condensation of 2 phenylalanine residues (PubMed:25302411). One Phe residue is tailored into chlorotyrosine by hydroxylation and chlorination, whereas the second Phe undergoes an unprecedented C-C bond cleavage to be converted into glycine (PubMed:25302411). After formation of the DKP, sulfur is incorporated into the DKP by conjugation with glutathione by aclG, followed by its stepwise degradation to the thiol by aclI, aclJ and aclK, and the dithiol oxidation by aclT (PubMed:25302411). In addition, oxygenases (aclB, aclC, aclL and aclO) and O-methyltransferases (aclM and aclU) act as tailoring enzymes to produce the intermediate dechloroaspirochlorine (PubMed:25302411). Ultimately, chlorination of dechloroaspirochlorine by the halogenase aclH is the last step in the aspirochlorine pathway (PubMed:25302411).
  Evidence for the pathway: curator inference (PMID:25302411)
Member: Cytochrome P450 monooxygenase aclC, gene aclC, UniProt Q2UPB1, EC 1.-.-.-
  Cofactors: heme
  Function: Cytochrome P450 monooxygenase; part of the gene cluster that mediates the biosynthesis of aspirochlorine (or antibiotic A30641), an unusual halogenated spiro compound with distinctive antifungal properties due to selective inhibition of protein biosynthesis, and which is also active against bacteria, viruses, and murine tumor cells (PubMed:25302411). The non-ribosomal peptide synthetase (NRPS) aclP is responsible the formation of the diketopiperazine (DKP) core from the condensation of 2 phenylalanine residues (PubMed:25302411). One Phe residue is tailored into chlorotyrosine by hydroxylation and chlorination, whereas the second Phe undergoes an unprecedented C-C bond cleavage to be converted into glycine (PubMed:25302411). After formation of the DKP, sulfur is incorporated into the DKP by conjugation with glutathione by aclG, followed by its stepwise degradation to the thiol by aclI, aclJ and aclK, and the dithiol oxidation by aclT (PubMed:25302411). In addition, oxygenases (aclB, aclC, aclL and aclO) and O-methyltransferases (aclM and aclU) act as tailoring enzymes to produce the intermediate dechloroaspirochlorine (PubMed:25302411). Ultimately, chlorination of dechloroaspirochlorine by the halogenase aclH is the last step in the aspirochlorine pathway (PubMed:25302411).
  Evidence for the pathway: curator inference (PMID:25302411)
Member: Thioredoxin reductase aclD, gene aclD, UniProt Q2UPB5, EC 1.8.1.-
  Cofactors: FAD
  Function: Thioredoxin reductase; part of the gene cluster that mediates the biosynthesis of aspirochlorine (or antibiotic A30641), an unusual halogenated spiro compound with distinctive antifungal properties due to selective inhibition of protein biosynthesis, and which is also active against bacteria, viruses, and murine tumor cells (PubMed:25302411). The non-ribosomal peptide synthetase (NRPS) aclP is responsible the formation of the diketopiperazine (DKP) core from the condensation of 2 phenylalanine residues (PubMed:25302411). One Phe residue is tailored into chlorotyrosine by hydroxylation and chlorination, whereas the second Phe undergoes an unprecedented C-C bond cleavage to be converted into glycine (PubMed:25302411). After formation of the DKP, sulfur is incorporated into the DKP by conjugation with glutathione by aclG, followed by its stepwise degradation to the thiol by aclI, aclJ and aclK, and the dithiol oxidation by aclT (PubMed:25302411). In addition, oxygenases (aclB, aclC, aclL and aclO) and O-methyltransferases (aclM and aclU) act as tailoring enzymes to produce the intermediate dechloroaspirochlorine (PubMed:25302411). Ultimately, chlorination of dechloroaspirochlorine by the halogenase aclH is the last step in the aspirochlorine pathway (PubMed:25302411).
  Evidence for the pathway: curator inference (PMID:25302411)
Member: Dehydrogenase aclE, gene aclE, UniProt Q2UPA7, EC 1.-.-.-
  Function: Dehydrogenase; part of the gene cluster that mediates the biosynthesis of aspirochlorine (or antibiotic A30641), an unusual halogenated spiro compound with distinctive antifungal properties due to selective inhibition of protein biosynthesis, and which is also active against bacteria, viruses, and murine tumor cells (PubMed:25302411). The non-ribosomal peptide synthetase (NRPS) aclP is responsible the formation of the diketopiperazine (DKP) core from the condensation of 2 phenylalanine residues (PubMed:25302411). One Phe residue is tailored into chlorotyrosine by hydroxylation and chlorination, whereas the second Phe undergoes an unprecedented C-C bond cleavage to be converted into glycine (PubMed:25302411). After formation of the DKP, sulfur is incorporated into the DKP by conjugation with glutathione by aclG, followed by its stepwise degradation to the thiol by aclI, aclJ and aclK, and the dithiol oxidation by aclT (PubMed:25302411). In addition, oxygenases (aclB, aclC, aclL and aclO) and O-methyltransferases (aclM and aclU) act as tailoring enzymes to produce the intermediate dechloroaspirochlorine (PubMed:25302411). Ultimately, chlorination of dechloroaspirochlorine by the halogenase aclH is the last step in the aspirochlorine pathway (PubMed:25302411).
  Evidence for the pathway: curator inference (PMID:25302411)
Member: Aspirochlorine biosynthesis protein F, gene aclF, UniProt Q2UPB8
  Location: Membrane; Multi-pass membrane protein
  Function: Part of the gene cluster that mediates the biosynthesis of aspirochlorine (or antibiotic A30641), an unusual halogenated spiro compound with distinctive antifungal properties due to selective inhibition of protein biosynthesis, and which is also active against bacteria, viruses, and murine tumor cells (PubMed:25302411). The non-ribosomal peptide synthetase (NRPS) aclP is responsible the formation of the diketopiperazine (DKP) core from the condensation of 2 phenylalanine residues (PubMed:25302411). One Phe residue is tailored into chlorotyrosine by hydroxylation and chlorination, whereas the second Phe undergoes an unprecedented C-C bond cleavage to be converted into glycine (PubMed:25302411). After formation of the DKP, sulfur is incorporated into the DKP by conjugation with glutathione by aclG, followed by its stepwise degradation to the thiol by aclI, aclJ and aclK, and the dithiol oxidation by aclT (PubMed:25302411). In addition, oxygenases (aclB, aclC, aclL and aclO) and O-methyltransferases (aclM and aclU) act as tailoring enzymes to produce the intermediate dechloroaspirochlorine (PubMed:25302411). Ultimately, chlorination of dechloroaspirochlorine by the halogenase aclH is the last step in the aspirochlorine pathway (PubMed:25302411).
  Evidence for the pathway: curator inference (PMID:25302411)
Member: Glutathione S-transferase aclG, gene aclG, UniProt Q2UPB2, EC 2.5.1.18
  RX + glutathione = an S-substituted glutathione + a halide anion + H(+) [RHEA:16437]
  Function: Glutathione S-transferase; part of the gene cluster that mediates the biosynthesis of aspirochlorine (or antibiotic A30641), an unusual halogenated spiro compound with distinctive antifungal properties due to selective inhibition of protein biosynthesis, and which is also active against bacteria, viruses, and murine tumor cells (PubMed:25302411). The non-ribosomal peptide synthetase (NRPS) aclP is responsible the formation of the diketopiperazine (DKP) core from the condensation of 2 phenylalanine residues (PubMed:25302411). One Phe residue is tailored into chlorotyrosine by hydroxylation and chlorination, whereas the second Phe undergoes an unprecedented C-C bond cleavage to be converted into glycine (PubMed:25302411). After formation of the DKP, sulfur is incorporated into the DKP by conjugation with glutathione by aclG, followed by its stepwise degradation to the thiol by aclI, aclJ and aclK, and the dithiol oxidation by aclT (PubMed:25302411). In addition, oxygenases (aclB, aclC, aclL and aclO) and O-methyltransferases (aclM and aclU) act as tailoring enzymes to produce the intermediate dechloroaspirochlorine (PubMed:25302411). Ultimately, chlorination of dechloroaspirochlorine by the halogenase aclH is the last step in the aspirochlorine pathway (PubMed:25302411).
  Evidence for the pathway: curator inference (PMID:25302411)
Member: Flavin-dependent halogenase aclH, gene aclH, UniProt Q2UPC7, EC 1.14.14.-
  Function: Flavin-dependent halogenase; part of the gene cluster that mediates the biosynthesis of aspirochlorine (or antibiotic A30641), an unusual halogenated spiro compound with distinctive antifungal properties due to selective inhibition of protein biosynthesis, and which is also active against bacteria, viruses, and murine tumor cells (PubMed:25302411). The non-ribosomal peptide synthetase (NRPS) aclP is responsible the formation of the diketopiperazine (DKP) core from the condensation of 2 phenylalanine residues (PubMed:25302411). One Phe residue is tailored into chlorotyrosine by hydroxylation and chlorination, whereas the second Phe undergoes an unprecedented C-C bond cleavage to be converted into glycine (PubMed:25302411). After formation of the DKP, sulfur is incorporated into the DKP by conjugation with glutathione by aclG, followed by its stepwise degradation to the thiol by aclI, aclJ and aclK, and the dithiol oxidation by aclT (PubMed:25302411). In addition, oxygenases (aclB, aclC, aclL and aclO) and O-methyltransferases (aclM and aclU) act as tailoring enzymes to produce the intermediate dechloroaspirochlorine (PubMed:25302411). Ultimately, chlorination of dechloroaspirochlorine by the halogenase aclH is the last step in the aspirochlorine pathway (PubMed:25302411).
  Evidence for the pathway: curator inference (PMID:25302411)
Member: Probable aminotransferase aclI, gene aclI, UniProt Q2UPB9, EC 2.6.1.-
  Cofactors: pyridoxal 5'-phosphate
  Function: Probable aminotransferase; part of the gene cluster that mediates the biosynthesis of aspirochlorine (or antibiotic A30641), an unusual halogenated spiro compound with distinctive antifungal properties due to selective inhibition of protein biosynthesis, and which is also active against bacteria, viruses, and murine tumor cells (PubMed:25302411). The non-ribosomal peptide synthetase (NRPS) aclP is responsible the formation of the diketopiperazine (DKP) core from the condensation of 2 phenylalanine residues (PubMed:25302411). One Phe residue is tailored into chlorotyrosine by hydroxylation and chlorination, whereas the second Phe undergoes an unprecedented C-C bond cleavage to be converted into glycine (PubMed:25302411). After formation of the DKP, sulfur is incorporated into the DKP by conjugation with glutathione by aclG, followed by its stepwise degradation to the thiol by aclI, aclJ and aclK, and the dithiol oxidation by aclT (PubMed:25302411). In addition, oxygenases (aclB, aclC, aclL and aclO) and O-methyltransferases (aclM and aclU) act as tailoring enzymes to produce the intermediate dechloroaspirochlorine (PubMed:25302411). Ultimately, chlorination of dechloroaspirochlorine by the halogenase aclH is the last step in the aspirochlorine pathway (PubMed:25302411).
  Evidence for the pathway: curator inference (PMID:25302411)
Member: Dipeptidase aclJ, gene aclJ, UniProt Q2UPB0, EC 3.4.13.19
  an L-aminoacyl-L-amino acid + H2O = 2 an L-alpha-amino acid [RHEA:48940]
  Cofactors: Zn(2+)
  Location: Membrane; Single-pass membrane protein
  Function: Dipeptidase; part of the gene cluster that mediates the biosynthesis of aspirochlorine (or antibiotic A30641), an unusual halogenated spiro compound with distinctive antifungal properties due to selective inhibition of protein biosynthesis, and which is also active against bacteria, viruses, and murine tumor cells (PubMed:25302411). The non-ribosomal peptide synthetase (NRPS) aclP is responsible the formation of the diketopiperazine (DKP) core from the condensation of 2 phenylalanine residues (PubMed:25302411). One Phe residue is tailored into chlorotyrosine by hydroxylation and chlorination, whereas the second Phe undergoes an unprecedented C-C bond cleavage to be converted into glycine (PubMed:25302411). After formation of the DKP, sulfur is incorporated into the DKP by conjugation with glutathione by aclG, followed by its stepwise degradation to the thiol by aclI, aclJ and aclK, and the dithiol oxidation by aclT (PubMed:25302411). In addition, oxygenases (aclB, aclC, aclL and aclO) and O-methyltransferases (aclM and aclU) act as tailoring enzymes to produce the intermediate dechloroaspirochlorine (PubMed:25302411). Ultimately, chlorination of dechloroaspirochlorine by the halogenase aclH is the last step in the aspirochlorine pathway (PubMed:25302411).
  Evidence for the pathway: curator inference (PMID:25302411)
Member: Gamma-glutamyl cyclotransferase aclK, gene aclK, UniProt Q2UPC2, EC 4.3.2.9
  an alpha-(gamma-L-glutamyl)-L-amino acid = 5-oxo-L-proline + an L-alpha-amino acid [RHEA:20505]
  Evidence for the pathway: curator inference (PMID:25302411)
Member: Cytochrome P450 monooxygenase aclL, gene aclL, UniProt Q2UPC4, EC 1.-.-.-
  Cofactors: heme
  Location: Membrane; Single-pass membrane protein
  Function: Cytochrome P450 monooxygenase; part of the gene cluster that mediates the biosynthesis of aspirochlorine (or antibiotic A30641), an unusual halogenated spiro compound with distinctive antifungal properties due to selective inhibition of protein biosynthesis, and which is also active against bacteria, viruses, and murine tumor cells (PubMed:25302411). The non-ribosomal peptide synthetase (NRPS) aclP is responsible the formation of the diketopiperazine (DKP) core from the condensation of 2 phenylalanine residues (PubMed:25302411). One Phe residue is tailored into chlorotyrosine by hydroxylation and chlorination, whereas the second Phe undergoes an unprecedented C-C bond cleavage to be converted into glycine (PubMed:25302411). After formation of the DKP, sulfur is incorporated into the DKP by conjugation with glutathione by aclG, followed by its stepwise degradation to the thiol by aclI, aclJ and aclK, and the dithiol oxidation by aclT (PubMed:25302411). In addition, oxygenases (aclB, aclC, aclL and aclO) and O-methyltransferases (aclM and aclU) act as tailoring enzymes to produce the intermediate dechloroaspirochlorine (PubMed:25302411). Ultimately, chlorination of dechloroaspirochlorine by the halogenase aclH is the last step in the aspirochlorine pathway (PubMed:25302411).
  Evidence for the pathway: curator inference (PMID:25302411)
Member: O-methyltransferase aclM, gene aclM, UniProt Q2UPB3, EC 2.1.1.-
  Function: O-methyltransferase; part of the gene cluster that mediates the biosynthesis of aspirochlorine (or antibiotic A30641), an unusual halogenated spiro compound with distinctive antifungal properties due to selective inhibition of protein biosynthesis, and which is also active against bacteria, viruses, and murine tumor cells (PubMed:25302411). The non-ribosomal peptide synthetase (NRPS) aclP is responsible the formation of the diketopiperazine (DKP) core from the condensation of 2 phenylalanine residues (PubMed:25302411). One Phe residue is tailored into chlorotyrosine by hydroxylation and chlorination, whereas the second Phe undergoes an unprecedented C-C bond cleavage to be converted into glycine (PubMed:25302411). After formation of the DKP, sulfur is incorporated into the DKP by conjugation with glutathione by aclG, followed by its stepwise degradation to the thiol by aclI, aclJ and aclK, and the dithiol oxidation by aclT (PubMed:25302411). In addition, oxygenases (aclB, aclC, aclL and aclO) and O-methyltransferases (aclM and aclU) act as tailoring enzymes to produce the intermediate dechloroaspirochlorine (PubMed:25302411). Ultimately, chlorination of dechloroaspirochlorine by the halogenase aclH is the last step in the aspirochlorine pathway (PubMed:25302411).
  Evidence for the pathway: curator inference (PMID:25302411)
Member: Aspirochlorine biosynthesis protein N, gene aclN, UniProt Q2UPB6
  Function: Part of the gene cluster that mediates the biosynthesis of aspirochlorine (or antibiotic A30641), an unusual halogenated spiro compound with distinctive antifungal properties due to selective inhibition of protein biosynthesis, and which is also active against bacteria, viruses, and murine tumor cells (PubMed:25302411). The non-ribosomal peptide synthetase (NRPS) aclP is responsible the formation of the diketopiperazine (DKP) core from the condensation of 2 phenylalanine residues (PubMed:25302411). One Phe residue is tailored into chlorotyrosine by hydroxylation and chlorination, whereas the second Phe undergoes an unprecedented C-C bond cleavage to be converted into glycine (PubMed:25302411). After formation of the DKP, sulfur is incorporated into the DKP by conjugation with glutathione by aclG, followed by its stepwise degradation to the thiol by aclI, aclJ and aclK, and the dithiol oxidation by aclT (PubMed:25302411). In addition, oxygenases (aclB, aclC, aclL and aclO) and O-methyltransferases (aclM and aclU) act as tailoring enzymes to produce the intermediate dechloroaspirochlorine (PubMed:25302411). Ultimately, chlorination of dechloroaspirochlorine by the halogenase aclH is the last step in the aspirochlorine pathway (PubMed:25302411).
  Evidence for the pathway: curator inference (PMID:25302411)
Member: Cytochrome P450 monooxygenase aclO, gene aclO, UniProt Q2UPC5, EC 1.-.-.-
  Cofactors: heme
  Function: Cytochrome P450 monooxygenase; part of the gene cluster that mediates the biosynthesis of aspirochlorine (or antibiotic A30641), an unusual halogenated spiro compound with distinctive antifungal properties due to selective inhibition of protein biosynthesis, and which is also active against bacteria, viruses, and murine tumor cells (PubMed:25302411). The non-ribosomal peptide synthetase (NRPS) aclP is responsible the formation of the diketopiperazine (DKP) core from the condensation of 2 phenylalanine residues (PubMed:25302411). One Phe residue is tailored into chlorotyrosine by hydroxylation and chlorination, whereas the second Phe undergoes an unprecedented C-C bond cleavage to be converted into glycine (PubMed:25302411). After formation of the DKP, sulfur is incorporated into the DKP by conjugation with glutathione by aclG, followed by its stepwise degradation to the thiol by aclI, aclJ and aclK, and the dithiol oxidation by aclT (PubMed:25302411). In addition, oxygenases (aclB, aclC, aclL and aclO) and O-methyltransferases (aclM and aclU) act as tailoring enzymes to produce the intermediate dechloroaspirochlorine (PubMed:25302411). Ultimately, chlorination of dechloroaspirochlorine by the halogenase aclH is the last step in the aspirochlorine pathway (PubMed:25302411).
  Evidence for the pathway: curator inference (PMID:25302411)
Member: Nonribosomal peptide synthetase aclP, gene aclP, UniProt Q2UPA9, EC 6.3.2.-
  Function: Nonribosomal peptide synthetase; part of the gene cluster that mediates the biosynthesis of aspirochlorine (or antibiotic A30641), an unusual halogenated spiro compound with distinctive antifungal properties due to selective inhibition of protein biosynthesis, and which is also active against bacteria, viruses, and murine tumor cells (PubMed:25302411). The non-ribosomal peptide synthetase (NRPS) aclP is responsible the formation of the diketopiperazine (DKP) core from the condensation of 2 phenylalanine residues (PubMed:25302411). One Phe residue is tailored into chlorotyrosine by hydroxylation and chlorination, whereas the second Phe undergoes an unprecedented C-C bond cleavage to be converted into glycine (PubMed:25302411). After formation of the DKP, sulfur is incorporated into the DKP by conjugation with glutathione by aclG, followed by its stepwise degradation to the thiol by aclI, aclJ and aclK, and the dithiol oxidation by aclT (PubMed:25302411). In addition, oxygenases (aclB, aclC, aclL and aclO) and O-methyltransferases (aclM and aclU) act as tailoring enzymes to produce the intermediate dechloroaspirochlorine (PubMed:25302411). Ultimately, chlorination of dechloroaspirochlorine by the halogenase aclH is the last step in the aspirochlorine pathway (PubMed:25302411).
  Evidence for the pathway: curator inference (PMID:25302411)
Member: Thioredoxin reductase aclT, gene aclT, UniProt Q2UPB4, EC 1.8.1.-
  Cofactors: FAD
  Function: Thioredoxin reductase; part of the gene cluster that mediates the biosynthesis of aspirochlorine (or antibiotic A30641), an unusual halogenated spiro compound with distinctive antifungal properties due to selective inhibition of protein biosynthesis, and which is also active against bacteria, viruses, and murine tumor cells (PubMed:25302411). The non-ribosomal peptide synthetase (NRPS) aclP is responsible the formation of the diketopiperazine (DKP) core from the condensation of 2 phenylalanine residues (PubMed:25302411). One Phe residue is tailored into chlorotyrosine by hydroxylation and chlorination, whereas the second Phe undergoes an unprecedented C-C bond cleavage to be converted into glycine (PubMed:25302411). After formation of the DKP, sulfur is incorporated into the DKP by conjugation with glutathione by aclG, followed by its stepwise degradation to the thiol by aclI, aclJ and aclK, and the dithiol oxidation by aclT (PubMed:25302411). In addition, oxygenases (aclB, aclC, aclL and aclO) and O-methyltransferases (aclM and aclU) act as tailoring enzymes to produce the intermediate dechloroaspirochlorine (PubMed:25302411). Ultimately, chlorination of dechloroaspirochlorine by the halogenase aclH is the last step in the aspirochlorine pathway (PubMed:25302411).
  Evidence for the pathway: curator inference (PMID:25302411)
Member: O-methyltransferase aclU, gene aclU, UniProt Q2UPA6, EC 2.1.1.-
  Function: O-methyltransferase; part of the gene cluster that mediates the biosynthesis of aspirochlorine (or antibiotic A30641), an unusual halogenated spiro compound with distinctive antifungal properties due to selective inhibition of protein biosynthesis, and which is also active against bacteria, viruses, and murine tumor cells (PubMed:25302411). The non-ribosomal peptide synthetase (NRPS) aclP is responsible the formation of the diketopiperazine (DKP) core from the condensation of 2 phenylalanine residues (PubMed:25302411). One Phe residue is tailored into chlorotyrosine by hydroxylation and chlorination, whereas the second Phe undergoes an unprecedented C-C bond cleavage to be converted into glycine (PubMed:25302411). After formation of the DKP, sulfur is incorporated into the DKP by conjugation with glutathione by aclG, followed by its stepwise degradation to the thiol by aclI, aclJ and aclK, and the dithiol oxidation by aclT (PubMed:25302411). In addition, oxygenases (aclB, aclC, aclL and aclO) and O-methyltransferases (aclM and aclU) act as tailoring enzymes to produce the intermediate dechloroaspirochlorine (PubMed:25302411). Ultimately, chlorination of dechloroaspirochlorine by the halogenase aclH is the last step in the aspirochlorine pathway (PubMed:25302411).
  Evidence for the pathway: curator inference (PMID:25302411)
Member: Nitrosuccinic acid synthase npaA, gene npaA, UniProt Q2U3H8, EC 1.14.13.248
  L-aspartate + 3 NADPH + 3 O2 + 2 H(+) => 2-nitrobutanedioate + 3 NADP(+) + 4 H2O [RHEA:69008] PMID:38588324
  Cofactors: FAD
  Evidence for the pathway: experimental (PMID:38588324)
Member: Nitrosuccinic acid decarboxylase npaB, gene npaB, UniProt Q2U3H9, EC 4.1.1.-
  Cofactors: Mg(2+)
  Function: Nitrosuccinic acid decarboxylase; part of the gene cluster that mediates the biosynthesis of the deadly neurotoxic nitroalkane 3-nitropropanoic acid (3-NPA) that acts as an antimetabolite of succinate and irreversibly inhibits succinate dehydrogenase and disrupts mitochondrial oxidative phosphorylation (PubMed:38588324). NpaB facilitates decarboxylation of nitrosuccinic acid produced by the nitrosuccinic acid synthase npaA to yield the final product of the cluster, the lethal mycotoxin 3-NPA (PubMed:38588324).
  Evidence for the pathway: experimental (PMID:38588324)
